probable thioredoxin (PA0953); also called helX

Organism: Pseudomonas aeruginosa PAO1
Location: Periplasmic
General function: oxidation-reduction process, cell redox homeostasis
Specific function: antioxidant activity, oxidoreductase activity